Class: enzyme

Ligands:
1. compound 27 [PMID: 36449304] (inhibitor, inhibition; pIC50 7.5; mouse; PMID 36449304)
2. compound 27 [PMID: 36449304] (inhibitor, inhibition; pIC50 7.6; rat; PMID 36449304)
3. compound 27 [PMID: 36449304] (inhibitor, inhibition; pIC50 7.7; human; PMID 36449304)

Target: CTP synthase 2
Family: Nucleotide turnover
Genes: human CTPS2; mouse Ctps2; rat Ctps2